5,6-epoxyretinoic acid
Mus musculus, Comparative Toxicogenomics Database, MeSH C018058

Effects on cell and tissue processes:
- [Heroin affects retinoid metabolic process] which results in decreased abundance of 5,6-epoxyretinoic acid, in Liver (PMID 36502556)
